Type: synthetic organic, approved drug

Targets:
hydroxymethylglutaryl-CoA reductase [HMGCR] (inhibitor, competitive; pKi 6.6; human; PMID 16128575)
hydroxymethylglutaryl-CoA reductase [Hmgcr] (inhibitor, competitive; pIC50 8.6; rat; PMID 8246237)
hydroxymethylglutaryl-CoA reductase [HMGCR] (inhibitor, competitive; pKi 7.6; human; PMID 12773150)
hydroxymethylglutaryl-CoA reductase [Hmgcr] (inhibitor, competitive; pIC50 8.4; rat; PMID 11256847)
hydroxymethylglutaryl-CoA reductase [HMGCR] (inhibitor, competitive; pIC50 7.6; human; PMID 11349148)
hydroxymethylglutaryl-CoA reductase [Hmgcr] (inhibitor, competitive; pIC50 8.6; rat; PMID 1656041)
hydroxymethylglutaryl-CoA reductase [Hmgcr] (inhibitor, competitive; pIC50 8.5; rat; PMID 19502059)

Ligand: fluvastatin